2-GDP-[(2S,3S,6R)-5-imino-6-methyloxan-3-ol] (cpd34644) in ModelSEED biochemistry

formula C16H22N6O13P2, charge -2, mass 569.338; SMILES C[C@H]1O[C@H](OP(=O)([O-])OP(=O)([O-])OC[C@H]2O[C@@H](n3cnc4c(=O)[nH]c(N)nc43)[C@H](O)[C@@H]2O)[C@@H](O)CC1=N; InChIKey CWINBXDYHKMJMR-FFJBUIDMSA-L

Synonyms: 2-GDP-(2S,3S,6R)-3-hydroxy-5-imino-6-methyloxane

MetaCyc CPD-16408; ChEBI 131639

Formed in:
- NH3 + GDP-4-dehydro-3,6-dideoxymannose => H2O + H+ + 2-GDP-[(2S,3S,6R)-5-imino-6-methyloxan-3-ol] (rxn42791)
- 2-GDP-[(2S,3S,6R)-5-amino-6-methyl-3,6-dihydro-2H-pyran-3-ol] <=> 2-GDP-[(2S,3S,6R)-5-imino-6-methyloxan-3-ol] (rxn46571)